Curated chemical-gene interactions, Comparative Toxicogenomics Database
Organism: Ciona intestinalis

The compound results in increased activity of protein:
- VDR-B (PMID 17997857)

Compound: alfacalcidol (MeSH C008088)
